A drug

[Properties]
* Formula: C9H8N2O2
* Exact mass: 176.0586
* Mol weight: 176.17

[Efficacy]
* Antidepressant, Sedative-hypnotic, Stimulant (central)

[Interactions]
* Drug interaction

[Class]
* Neuropsychiatric agent
* DG01971  Agents for narcolepsy

Name of this drug: Pemoline (JAN/USAN/INN)
KEGG drug D00744
Also called: Cylert (TN)

[Classification]
* Anatomical Therapeutic Chemical (ATC) classification > N NERVOUS SYSTEM > N06 PSYCHOANALEPTICS > N06B PSYCHOSTIMULANTS, AGENTS USED FOR ADHD AND NOOTROPICS > N06BA Centrally acting sympathomimetics > N06BA05 Pemoline
* Therapeutic category of drugs in Japan > 1  Agents affecting nervous system and sensory organs > 11  Agents affecting central nervous system > 117  Psychotropics > 1179  Others
* Drug groups > Neuropsychiatric agent > DG01971  Agents for narcolepsy
* Narcotics and psychotropics in Japan [br08308.html] > Psychotropics by Cabinet order Article 3 (78 substances)

[Comment]
* Same as: C07899
* Therapeutic category: 1179
* ATC code: N06BA05
* Product: D00744<JP>

[Cross-references]
* CAS: 2152-34-3
* PubChem: 7847809
* LigandBox: D00744
* NIKKAJI: J4.432F
